Integrated, multi-cohort analysis identifies conserved transcriptional signatures across multiple respiratory viruses.
Integrated, multi-cohort analysis identifies conserved transcriptional signatures across multiple respiratory viruses. Marta Andres-Terre, et al. Immunity. ;43(6):1199-1211. PMC4684904, F3

(a–k) 11 genes were significantly overexpressed during influenza infection in all discovery cohorts analyzed. The x axes represent standardized mean difference between influenza and control samples, computed as Hedges’ g, in log2 scale. The size of the blue rectangles is inversely proportional to the standard error of mean (SEM) in the study. Whiskers represent the 95% confidence interval. The orange diamonds represent overall, combined mean difference for a given gene. Width of the diamonds represents the 95% confidence interval of overall mean difference. (l) Network analysis using Ingenuity Pathway Analysis showed that 10 out of the 11 genes are part of a single regulatory network. Blue nodes in the network represent IMS genes, red nodes represent genes that were significantly over-expressed during influenza infection, but are not included in the IMS.

Text mining of the figure suggests these Homo sapiens genes: CD38, HERC5, HERC6, IFIH1, LGALS3BP, IFI6, ZBP1, RTP4, PARP12, MX1, IRF7, ISG15, DDX60, EIF2AK2, CDKN1A, DHX58
